iSB619: Lipid & Cell Wall Metabolism
Organism: Staphylococcus aureus subsp. aureus N315
13 reactions and 3 genes.

- ATP + Dihydroxyacetone → ADP + Dihydroxyacetone phosphate + H+ in the cytosol. Dihydroxyacetone kinase (EC 2.7.1.29), encoded by SA_RS03475.
- 0.15 Fatty acid (Iso-C17:0) + 0.35 Fatty acid (Anteiso-C17:0) + 0.186 Fatty Acid (Anteiso-C19:0) + 0.013 Fatty acid (Iso-C14:0) + 0.063 Fatty Acid (C20:0) + 0.169 Fatty acid (Iso-C15:0) + 0.792 Fatty acid (Anteiso-C15:0) + 0.033 Fatty acid (iso-C16:0) + Glycerol 3-phosphate + 0.024 Hexadecanoate (n-C16:0) + 0.116 Octadecanoate (n-C18:0) + 0.004 Tetradecanoate (n-C14:0) → 0.02 Phosphatidate (Saureus) in the cytosol. Phosphatidic acid synthase (Saureus), no gene assigned.
- CTP + H+ + 0.02 Phosphatidate (Saureus) ⇌ 0.02 CDPdiacylglycerol (Saureus) + Diphosphate in the cytosol. CDP-Diacylglycerol synthetase (Saureus), encoded by SA_RS06255.
- 0.02 CDPdiacylglycerol (Saureus) + H2O → CMP + 2 H+ + 0.02 Phosphatidate (Saureus) in the cytosol. CDP-Diacylglycerol pyrophostatase (Saureus), no gene assigned.
- L-Alanine + 0.02 CDPdiacylglycerol (Saureus) ⇌ CMP + H+ + 0.02 Phosphatidylalanine SA2 in the cytosol. Phosphatidylalanine Synthase (SA) 2, no gene assigned.
- 0.02 CDPdiacylglycerol (Saureus) + Glycine ⇌ CMP + H+ + 0.02 Phosphatidylglycine SA2 in the cytosol. Phosphatidylglycine Synthase (SA) 2, no gene assigned.
- 0.02 CDPdiacylglycerol (Saureus) + L-Leucine ⇌ CMP + H+ + 0.02 Phosphatidylleucine SA2 in the cytosol. Phosphatidylleucine Synthase (SA) 2, no gene assigned.
- 0.02 CDPdiacylglycerol (Saureus) + L-Lysine ⇌ CMP + H+ + 0.02 Phosphatidyllysine SA2 in the cytosol. Phosphatidyllysine Synthase (SA) 2, no gene assigned.
- 0.02 CDPdiacylglycerol (Saureus) + L-Serine ⇌ CMP + H+ + 0.02 Phosphatidylserine (Saureus) in the cytosol. Phosphatidylserine syntase (Saureus), no gene assigned.
- H+ + 0.02 Phosphatidylserine (Saureus) → CO2 + 0.02 Phosphatidylethanolamine (Saureus) in the cytosol. Phosphatidylserine decarboxylase (Saureus), no gene assigned.
- H2O + 1D-myo-Inositol 1-phosphate → Myo-Inositol + Phosphate in the cytosol. Myo-inositol 1-phosphatase (EC 3.1.3.25), encoded by SA_RS05420.
- 1,2-Daicylglycerol (Saureus) + 50 UDPglucose → 3-D-Glucosyl-1,2-diacylglycerol + 50 UDP in the cytosol. UDPglucose:1,2-diacylglycerol 3-D-glucosyltransferase, no gene assigned.
- 3-D-Glucosyl-1,2-diacylglycerol + 50 UDPglucose → Diglucosyl-diacylglycerol (SA) 2 + 50 UDP in the cytosol. UDPglucose:3g12dgr 3-D-glucosyltransferase 2, no gene assigned.